# NuA4 histone acetyltransferase complex
Organism: Mus musculus
Complex Portal accession: CPX-990
Also called: TIP60 complex; TRRAP/TIP60 complex; Nucleosomal Acetyltransferase of H4 complex; NuA4/TIP60 complex

Histone acetyl transferase (HAT) complex involved in transcriptional activation of selected genes, mostly involved in apoptosis, cell-cycle regulation and hypoxia. Examples of regulated genes include Tp53 (P02340)-dependent transcription genes, those containing promoters regulated by Myc (P01108) and highly transcribed genes such as those encoding ribosomal proteins. The major acetylation targets are lysines-5, 8, and 12 on nucleosomal H4, K5 and K15 on H2A, histone variants H2AZ and H2AX, as well as non-histone substrates such as Tp53. The NuA4 complex can also acetylate H3 in free histones. A core complex formed by the subunits Kat5, Epc1, and Ing3 is sufficient to enable strong HAT activity on nucleosomal templates (Piccolo NuA4 CPX-747). The NuA4 complex is rapidly recruited at double-strand breaks (DSBs) during double strand break repair to acetylate H4, H2A, and H2AX, thereby facilitating chromatin opening.

Properties: Molecular weight =1.5 MDa Mbtd1 and Kat5 subunits are critical for the function of the NuA4 complex in facilitating DSBs, specifically through homologous recombination.

Gene Ontology: core promoter sequence-specific DNA binding (GO:0001046); positive regulation of double-strand break repair via homologous recombination (GO:1905168); nucleosome (GO:0000786); ATP binding (GO:0005524); four-way junction DNA binding (GO:0000400); 3'-5' DNA helicase activity (GO:0043138); regulation of apoptotic process (GO:0042981); ATPase activity (GO:0016887); regulation of double-strand break repair (GO:2000779); NuA4 histone acetyltransferase complex (GO:0035267); regulation of cell cycle (GO:0051726); positive regulation of transcription, DNA-templated (GO:0045893); histone H4 acetyltransferase activity (GO:0010485)

Components:
Ruvbl1 (RuvB-like 1, UniProt P60122)
Actb (Actin, cytoplasmic 1, UniProt P60710)
Morf4l1 (Mortality factor 4-like protein 1, UniProt P60762)
Meaf6 (Chromatin modification-related protein MEAF6, UniProt Q2VPQ9)
Vps72 (Vacuolar protein sorting-associated protein 72 homolog, UniProt Q62481)
Mbtd1 (MBT domain-containing protein 1, UniProt Q6P5G3)
Trrap (Transformation/transcription domain-associated protein, UniProt Q80YV3)
Epc2 (Enhancer of polycomb homolog 2, UniProt Q8C0I4)
Epc1 (Enhancer of polycomb homolog 1, UniProt Q8C9X6)
Ep400 (E1A-binding protein p400, UniProt Q8CHI8)
Kat5 (Histone acetyltransferase KAT5, UniProt Q8CHK4)
Brd8 (Bromodomain-containing protein 8, UniProt Q8R3B7)
Ing3 (Inhibitor of growth protein 3, UniProt Q8VEK6)
Yeats4 (YEATS domain-containing protein 4, UniProt Q9CR11)
Mrgbp (MRG/MORF4L-binding protein, UniProt Q9DAT2)
Dmap1 (DNA methyltransferase 1-associated protein 1, UniProt Q9JI44)
Morf4l2 (Mortality factor 4-like protein 2, UniProt Q9R0Q4)
Ruvbl2 (RuvB-like 2, UniProt Q9WTM5)
Actl6a (Actin-like protein 6A, UniProt Q9Z2N8)

EC: 2.3.1.48, 3.6.4.12
Rhea reactions: RHEA:21992
Evidence: biological system reconstruction evidence based on inference from background scientific knowledge used in manual assertion (ECO:0005547)
References: PMID 27153538, PMID 15647280, PMID 12963728, PMID 14966270